ITPKB (Homo sapiens): relations recorded in Comparative Toxicogenomics Database
Gene-to-gene relations here were derived automatically, often by joining two papers through a shared chemical. They need not mean that one gene acts on the other.

ITPKB has its expression controlled by NOG [PMID 27188386].
ITPKB is affected by 8-Br-cAMP [PMID 22079614]; Aflatoxin B2 alpha [PMID 30157460]; Delta(9)-tetrahydrocannabinol [PMID 29691375]; FR900359 [PMID 37730182]; N(alpha)-methyl-L-tryptophan [PMID 31054353]; S-(1,2-dichlorovinyl)-L-cysteine [PMID 35811015]; Vincristine [PMID 23649840]; Vitamin E [PMID 19244175]; acrolein [PMID 32699268]; aflatoxin B1 [PMID 30157460]; alpha-pinene [PMID 32699268]; avobenzone [PMID 31016361]; benzo[a]pyrene [PMID 27901495]; benzo[e]pyrene [PMID 30157460]; bisphenol A [PMID 27685785, 29097150, 30816183, 31601247, 32528016, 34947998]; dorsomorphin [PMID 27188386]; doxorubicin [PMID 29803840]; lead(0) [PMID 28903495]; lipopolysaccharide [PMID 35811015]; methapyrilene [PMID 30157460]; methylmercury chloride [PMID 28001369]; ochratoxin A [PMID 30559759]; ozone [PMID 32699268]; paracetamol [PMID 26690555]; phenylmercury acetate [PMID 26272509, 27188386].
ITPKB is affected by silicon dioxide [PMID 25351596]; sunitinib [PMID 31533062]; trichostatin A [PMID 27188386]; valproic acid [PMID 23179753, 25979313, 28001369]; volatile organic compound [PMID 32699268].